Organism: Zea mays (Maize)

Sub-pathway: (S)-tetrahydrodipicolinate from L-aspartate
Step 1 of 4: Bifunctional aspartokinase/homoserine dehydrogenase 1, chloroplastic, gene AKHSDH1, UniProt P49079, EC 2.7.2.4, 1.1.1.3
  L-aspartate 4-semialdehyde + NADPH + H(+) => L-homoserine + NADP(+) [RHEA:15761]
  L-aspartate 4-semialdehyde + NADH + H(+) => L-homoserine + NAD(+) [RHEA:15757]
  L-aspartate + ATP => 4-phospho-L-aspartate + ADP [RHEA:23776]
  Cofactors: a metal cation
  Location: Plastid, chloroplast
  Function: Bifunctional aspartate kinase and homoserine dehydrogenase that catalyzes the first and the third steps toward the synthesis of lysine, methionine and threonine from aspartate.
  Evidence for the pathway: by similarity
Step 1 of 4: Bifunctional aspartokinase/homoserine dehydrogenase 2, chloroplastic, gene AKHSDH2, UniProt P49080, EC 2.7.2.4, 1.1.1.3
  L-aspartate 4-semialdehyde + NADPH + H(+) => L-homoserine + NADP(+) [RHEA:15761]
  L-aspartate 4-semialdehyde + NADH + H(+) => L-homoserine + NAD(+) [RHEA:15757]
  L-aspartate + ATP => 4-phospho-L-aspartate + ADP [RHEA:23776]
  Cofactors: a metal cation
  Location: Plastid, chloroplast
  Function: Bifunctional aspartate kinase and homoserine dehydrogenase that catalyzes the first and the third steps toward the synthesis of lysine, methionine and threonine from aspartate.
  Evidence for the pathway: by similarity
Step 3 of 4: 4-hydroxy-tetrahydrodipicolinate synthase, chloroplastic, UniProt P26259, EC 4.3.3.7
  L-aspartate 4-semialdehyde + pyruvate = (2S,4S)-4-hydroxy-2,3,4,5-tetrahydrodipicolinate + H2O + H(+) [RHEA:34171]
  Regulation: Sensitive to lysine inhibition. This inhibition increase in an allosteric manner with increasing concentration of the inhibitor.
  Location: Plastid, chloroplast

Pathway: L-lysine biosynthesis via DAP pathway (amino-acid biosynthesis) in Zea mays (Maize).
